7-cyano-7-deazaguanine biosynthesis in Novosphingobium aromaticivorans (strain ATCC 700278 / DSM 12444 / CCUG 56034 / CIP 105152 / NBRC 16084 / F199)

Class: Purine metabolism

Member: 7-cyano-7-deazaguanine synthase, gene queC (Saro_3137), UniProt Q2G3K1, EC 6.3.4.20
  7-carboxy-7-carbaguanine + NH4(+) + 2 ATP => 7-cyano-7-carbaguanine + 2 AMP + 2 diphosphate + 2 H(+) [RHEA:27982]
  7-carboxy-7-carbaguanine + ATP + H(+) => 7-carboxyadenylyl-7-carbaguanine + diphosphate [RHEA:85175]
  7-carboxyadenylyl-7-carbaguanine + NH4(+) => 7-amido-7-carbaguanine + AMP + 2 H(+) [RHEA:85179]
  7-amido-7-carbaguanine + ATP => 7-iminomethyladenylyl-7-carbaguanine + diphosphate [RHEA:85183]
  7-iminomethyladenylyl-7-carbaguanine => 7-cyano-7-carbaguanine + AMP + H(+) [RHEA:85187]
  Cofactors: Zn(2+)
  Evidence for the pathway: by sequence model
